Type: phenotype
Organism: Homo sapiens

Targets:
- [this phenotype] up-regulates Axonal_growth_cone_formation (phenotype) (indirect). PMID 21106647
- [this phenotype] up-regulates Dendritic_spine_morphogenesis (phenotype) (indirect). PMID 14684878

Regulator: Actin_cytoskeleton_reorganization
Identifier: SIGNOR-PH84